tozasertib
Type: synthetic organic

Targets:
1. aurora kinase A [AURKA] (inhibitor, inhibition; pKd 8.4; human; PMID 22037378)
2. aurora kinase A [AURKA] (inhibitor, inhibition, family selective; pKi 9.2; human; PMID 14981513)
3. aurora kinase B [AURKB] (inhibitor, inhibition, family selective; pKi 7.7; human; PMID 14981513)
4. aurora kinase C [AURKC] (inhibitor, inhibition, family selective; pKi 8.3; human; PMID 14981513)